Compound: 3-Oxostearoyl-CoA
KEGG compound C16216
Also called: 3-Oxooctadecanoyl-CoA; beta-Ketostearoyl-CoA; 3-Ketostearoyl-CoA

Properties:
Formula: C39H68N7O18P3S
Exact mass: 1047.3554
Mol weight: 1047.98

Reactions:
Malonyl-CoA + Palmitoyl-CoA <=> 3-Oxostearoyl-CoA + CoA + CO2 (R07758, EC 2.3.1.199)
3-Oxostearoyl-CoA + NADPH + H+ <=> 3-Hydroxyoctadecanoyl-CoA + NADP+ (R07759, EC 1.1.1.330)

Pathways:
Fatty acid metabolism (map01212)

Classification:
Lipids > FA  Fatty acyls > FA07 Fatty esters > FA0705 Fatty acyl CoAs

Cross-references:
PubChem: 47205524
ChEBI: 50571
LIPIDMAPS: LMFA07050248
J-GLOBAL: J2.798.869E
